Caption: The polyamine pathway in mammalian cells. Details of the pathway are described in the text. Metabolic enzymes are in green while enzymes of polyamine catabolism are in orange. Ornithine decarboxylase (ODC) inhibitors α-difluoromethylornithine (DFMO) and antizyme (AZ) are in blue. In addition to inhibiting ODC, AZ causes the ODC protein to be degraded and has the additional effect of inhibiting polyamine transport by an unknown mechanism. Other abbreviations are as follows: S-adenosylmethionine decarboxylase (AdoMetDC); S-adenosylmethionine (AdoMet); decarboxylated S-adenosylmethionine (dcAdoMet); Spermidine/spermine N1-acetyltransferase (SSAT); N1-acetylpolyamine oxidase (APAO); spermine oxidase (SMO).
Paper: Skin Carcinogenesis Studies Using Mouse Models with Altered Polyamines. Shannon L Nowotarski, et al. Cancer Growth Metastasis. 2015;8(Suppl 1):17-27. PMC4558889, F2
Pathway figure: The polyamine pathway in mammalian cells
